MNXR175194: xenobiotic-transporting ATPase

Reaction: H(+) [side 1] + ADP [side 1] + tuberactinomycin A [side 2] + phosphate [side 1] = ATP [side 1] + tuberactinomycin A [side 1] + H2O [side 1]
Mass and charge balanced. Transport between compartments.
Compounds:
- H(+) (MNXM1; mnx:PROTON), H, charge 1, SMILES [H+]
- ADP (MNXM40333; chebi:456216), C10H12N5O10P2, charge -3, SMILES NC1=NC=NC2=C1N=CN2[C@@H]1O[C@H](COP(=O)([O-])OP(=O)([O-])[O-])[C@@H](O)[C@H]1O
- tuberactinomycin A (MNXM740998; metacycM:TUBERACTINOMYCIN-A), C25H46N13O11, charge 3, SMILES NC(=O)N/C=C1\NC(=O)[C@H](CO)NC(=O)[C@H](CO)NC(=O)[C@@H](NC(=O)C[C@@H]([NH3+])[C@H](O)CC[NH3+])CNC(=O)[C@H]([C@H]2C[C@H](O)NC(=[NH2+])N2)NC1=O
- phosphate (MNXM9; chebi:43474), HO4P, charge -2, SMILES [H]OP(=O)([O-])[O-]
- ATP (MNXM3; chebi:30616), C10H12N5O13P3, charge -4, SMILES NC1=NC=NC2=C1N=CN2[C@@H]1O[C@H](COP(=O)([O-])OP(=O)([O-])OP(=O)([O-])[O-])[C@@H](O)[C@H]1O
- H2O (WATER; mnx:WATER), H2O, charge 0, SMILES [H]O[H]
EC numbers: 3.6.3.44 (Transferred entry: 7.6.2.2)

The same reaction in each source database:
- ModelSEED rxn18892 (xenobiotic-transporting ATPase; 3.6.3.44-RXN.ce.metaexp.TUBERACTINOMYCIN-A_TUBERACTINOMYCIN-A; ATP phosphohydrolase (steroid-exporting); ATP phosphohydrolase (xenobiotic-exporting); MDR protein; P-glycoprotein; PDR protein; multidrug-resistance protein; pleiotropic-drug-resistance protein; steroid-transporting ATPase): H2O [inside] + ATP [inside] + 1-(L-threo-3,6-diamino-4-hydroxyhexanoic acid)viomycin [inside] = ADP [inside] + Phosphate [inside] + H+ [inside] + 1-(L-threo-3,6-diamino-4-hydroxyhexanoic acid)viomycin [outside]
